Antioxidant effect of Baccharis trimera
Baccharis trimera inhibits reactive oxygen species production through PKC and down-regulation p47phox phosphorylation of NADPH oxidase in SK Hep-1 cells. Glaucy Rodrigues de Araújo, et al. Exp Biol Med (Maywood). 2017 Feb;242(3):333-343. PMC5384499, Figure 8

Proposed mechanisms for the antioxidant effect of Baccharis trimera. (a) Represents the production of ROS through the PKC/NADPH oxidase signaling pathway. (b) Represents the mechanism of the Baccharis trimera-mediated modulation of ROS production. (1) The inhibition of PKC protein expression; (2) the inhibition of enzyme activity; and (3) down-regulation of p47phox phosphorylation. PLC: phospholipase C; IP3: inositol-1,4,5-trisphosphate; DAG: diacylglycerol; PKC: protein kinase C; Bt: Baccharis trimera; Que: quercetin; iono: ionomycin; PMA: phorbol ester

Candidate Homo sapiens genes, from OCR of the figure and alias matching: PRKCI, CA2, PRKCB, PRKCD, PRKCQ, PRKCA, PLCG1, ARHGAP11B, PRKD3, PRKCH, NCF2, PRKCE, PLCD4, PLCB1, PLCE1, PLCG2, PLCD3, PRKCG, PLCB4, PLCD1, CYBA, CYBB, NOX1, PLCZ1, PRKCZ, NOX3, DUOX1, NOX4, RAC1, PLCB2, PLCB3, DUOX2, NCF4, NOX5, NCF1
